Curation of phosphoproteomic profiling and bioinformatics delineates distinct tyrosine kinase signaling pathways in an oncogene-specific manner
Oncogene-specific activation of tyrosine kinase networks during prostate cancer progression. Justin M. Drake, et al. Proc Natl Acad Sci U S A. 2012 Jan 31;109(5):1643-1648. PMC3277127, Fig. 5

Curation of phosphoproteomic profiling and bioinformatics delineates distinct tyrosine kinase signaling pathways in an oncogene-specific manner. Selected substrate and interaction pathways from each tyrosine kinase were generated from a combination of our phosphoproteomics dataset and the HPRD and Phosphosite databases. An elevated phosphorylation event identified by MS is indicated by a phosphorylation residue depicted above the protein and color coded. Solid arrow, protein is a direct substrate of the upstream kinase at that site. Dashed arrow, protein interacts directly with the upstream kinase/protein. Dotted arrow, protein is found within the pathway of the upstream kinase/protein.

Automatic matches of the figure's words to Homo sapiens gene names (unchecked): ERG, PTPN1, EGFR, CTNND1, PTPRA, SRC, PLCG1, AR, VCL, CAV1, PXN, JAK2, STAT3, EPHA2, PTK2B, GRB2, LYN, KRAS
